# (galactosyl)LPS 1,2-glucosyltransferase
KEGG ortholog K12985
Symbol: waaW
EC: 2.4.1.-

Pathways:
- Lipopolysaccharide biosynthesis (map00540)

Functional classification:
- KEGG Orthology (KO) > Brite Hierarchies > Protein families: metabolism > Lipopolysaccharide biosynthesis proteins
- Lipopolysaccharide biosynthesis proteins > Core region

Cross-references:
- CAZy: GT8

References:
- Heinrichs DE et al. The assembly system for the outer core portion of R1- and R4-type lipopolysaccharides of Escherichia coli. The R1 core-specific beta-glucosyltransferase provides a novel attachment site for O-polysaccharides. J Biol Chem 273:29497-505 (1998) PMID:9792656
